MetaCyc pathway: oxalate degradation I

2 reactions in ModelSEED biochemistry, ordered through shared intermediates.

1. rxn22375 | oxalate oxidoreductase | Oxalate + Oxidized-ferredoxins <=> 2 CO2 + Reduced-ferredoxins | EC 1.2.7.10
2. rxn45616 | unnamed reaction | Oxalate + 2 Oxidized-ferredoxins <=> 2 CO2 + 2 Reduced-ferredoxins | EC 1.2.7.10

Classes: Oxalate Degradation; Carboxylate Degradation; Degradation/Utilization/Assimilation